Protein lipoylation via endogenous pathway in Halorhodospira halophila (strain DSM 244 / SL1) (Ectothiorhodospira halophila (strain DSM 244 / SL1))

Class: Protein modification

Sub-pathway: protein N(6)-(lipoyl)lysine from octanoyl-[acyl-carrier-protein]
Step 1 of 2: Octanoyltransferase, gene lipB (Hhal_1015), UniProt A1WVS9, EC 2.3.1.181
  octanoyl-[ACP] + L-lysyl-[protein] = N(6)-octanoyl-L-lysyl-[protein] + holo-[ACP] + H(+) [RHEA:17665]
  Location: Cytoplasm
  Evidence for the pathway: by sequence model
Step 2 of 2: Lipoyl synthase, gene lipA (Hhal_0116), UniProt A1WT98, EC 2.8.1.8
  [[Fe-S] cluster scaffold protein carrying a second [4Fe-4S](2+) cluster] + N(6)-octanoyl-L-lysyl-[protein] + 2 oxidized [2Fe-2S]-[ferredoxin] + 2 S-adenosyl-L-methionine + 4 H(+) = [[Fe-S] cluster scaffold protein] + N(6)-[(R)-dihydrolipoyl]-L-lysyl-[protein] + 4 Fe(3+) + 2 hydrogen sulfide + 2 5'-deoxyadenosine + 2 L-methionine + 2 reduced [2Fe-2S]-[ferredoxin] [RHEA:16585]
  Cofactors: [4Fe-4S] cluster
  Location: Cytoplasm
  Function: Catalyzes the radical-mediated insertion of two sulfur atoms into the C-6 and C-8 positions of the octanoyl moiety bound to the lipoyl domains of lipoate-dependent enzymes, thereby converting the octanoylated domains into lipoylated derivatives.
  Evidence for the pathway: by sequence model
